Reaction: H+ + NADPH + 3-Deoxyglucosone <-> Unknown + NADP+ (SABIO-RK)

Canis familiaris: trans-1,2-dihydrobenzene-1,2-diol dehydrogenase (EC 1.3.1.20), DHDH (Q9TV68). Source: Purification and characterization of dimeric dihydrodiol dehydrogenase from dog liver (PMID 7852295).
  H+ + NADPH + 3-Deoxyglucosone => Unknown + NADP+; tissue liver; rate law Michaelis-Menten; pH 7.5, 25 °C; Km(3-Deoxyglucosone) 0.00068 M, Vmax 5.917e-05 mol s^-1 g^-1, concentration(NADPH) 0.0001 M, Vmax/Km(3-Deoxyglucosone) 0.08667 l g^-1 s^-1